Gene cluster studied by experiment.
Organism: Bacteroides thetaiotaomicron VPI-5482
Genome: NC_004663.1, 5446660-5500444
Loci: BT_4149-BT_4177 (BT4149-BT4177)
Evidence: UHPLC-MS, RNA-seq, RT-qPCR
PMID: 34420703

Genes in order:

BT_RS20940, 1084-2322 (-): CAZyme,  CE12 + CE12
BT_RS20945, 2340-5216 (-): CAZyme, GH2 + 3.2.1.23 +  GH2
BT_RS20950, 5459-8440 (+): CAZyme,  GH42 + GH42 +  GH43_18 + GH43_18
BT_RS20955, 8484-9782 (+): CAZyme, GH28 +  GH28
BT_RS20960, 9795-10763 (+): CAZyme, CE4 + CE12
BT_RS20965, 10797-12176 (+): CAZyme, GH28 +  GH28
BT_RS20970, 12301-15186 (-): CAZyme, GH2 + 3.2.1.23 +  GH2
BT_RS20975, 15211-16794 (-): CAZyme,  GH27 + CBM35 + GH27
BT_RS20980, 17038-17730 (+)
BT_RS20985, 17971-19632 (+)
BT_RS20990, 19661-21757 (+): CAZyme, GH35 +  GH35 + 3.2.1.23
BT_RS20995, 21896-22498 (-)
BT_RS21000, 22911-24989 (+)
BT_RS21005, 25548-27881 (+)
BT_RS21010, 27900-31166 (+): transporter, TC 1.B.14.6.1
BT_RS21015, 31179-32765 (+): transporter, TC 8.A.46.1.4
BT_RS21020, 32774-34519 (+)
BT_RS21025, 34525-36267 (+)
BT_RS21030, 36284-39436 (+): transporter, TC 1.B.14.6.2
BT_RS21035, 39442-41193 (+)
BT_RS21040, 41226-42833 (+): CAZyme, PL9_1 + PL9
BT_RS21045, 42855-43508 (+)
BT_RS21050, 43761-47057 (+): CAZyme,  PL26 + PL26
BT_RS21055, 47136-48770 (-): CAZyme,  CE12 + CE12
BT_RS21065, 50198-52039 (+): CAZyme,  PL11_1 + PL11_1
BT_RS21070, 52043-53440 (+): CAZyme, GH105 +  GH105
BT_RS21075 (rhaM), 53471-53785 (+)

Together, these records describe pectin degradation locus of Bacteroides thetaiotaomicron VPI-5482 (PUL0668).